Galactose metabolism in Pseudomonas aeruginosa PAO1
Subsystem of Published model iMO1056, a genome-scale metabolic model of Pseudomonas aeruginosa PAO1. It holds 1 reaction and 1 gene.
The model file names no subsystems; reactions are grouped by the subsystem or pathway that their identifiers have in BiGG, VMH, KEGG or MetaCyc, so a group may be only a fragment of its pathway.

reaction | equation | compartment | EC | gene rule | PMID
GALU: UTP-glucose-1-phosphate uridylyltransferase | D-Glucose 1-phosphate + H+ + UTP ⇌ Diphosphate + UDPglucose | cytosol | - | galU | -